S-adenosyl-L-methionine:myricetin O-methyltransferase
KEGG reaction R06815

Equation:
Myricetin + S-Adenosyl-L-methionine <=> Laricitrin + S-Adenosyl-L-homocysteine

Compounds:
  S-Adenosyl-L-methionine (C00019, C15H22N6O5S)
  S-Adenosyl-L-homocysteine (C00021, C14H20N6O5S)
  Myricetin (C10107, C15H10O8)
  Laricitrin (C12633, C16H12O8)

Substrate-product pairs:
  S-Adenosyl-L-methionine / S-Adenosyl-L-homocysteine (RC00003)
  Myricetin / Laricitrin (RC00392)

Pathways:
  Flavone and flavonol biosynthesis (map00944)
  Biosynthesis of secondary metabolites (map01110)

Enzymes:
  flavonoid 3',5'-methyltransferase (EC 2.1.1.267)

Orthologs:
  flavonoid O-methyltransferase (AOMT, CROMT2, K13272)

Cross-references:
  RHEA: 25632
